(S)-reticuline biosynthesis II

Organism: Homo sapiens
Source: HumanCyc (Pathway Commons 12) PWY-6133

morphine is a plant (tax-3469, opium poppy)-derived alkaloid and one of the strongest known analgesic compounds. The presence of opiate receptors in mammalian tissue suggests that endogenous ligands must exist. Following the discovery of opioid peptides, evidence was obtained for the presence of small amounts of morphine alkaloids in animals. The origin of the endogenous morphine has been a matter of controversy, but recent studies involving heavy-isotope labelling experiments have shown that human cells are capable of synthesizing endogenous morphine (PMID 15383669, 15937106). The first part of the pathway, up to (S)-reticuline, which is described here, is different from the plant pathway (as described in pwy-3581). The second part of the pathway, as described in morphine biosynthesis, is identical betwwen human cells and the poppy plant. The pathway starts with two molecules of tyr, which have to be converted to the intermediates 34-dihydroxyphenylacetaldehyde and dopamine, respectively. Several routes can lead to the formation of these intermediates: tyr can be hydroxylated to yield L-dopa, which can undergo either decarboxylation to dopamine or a possible deamination to 3,4-dihydroxyphenylpyruvate, which, in turn, is assumed to be decarboxylated to 34-dihydroxyphenylacetaldehyde. Alternatively, tyr can be decarboxylated to tyramine, which is then converted to dopamine. Once both intermediates are formed, they are enzymatically condensed to s-norlaudanosoline, the first tetraoxygenated isoquinoline alkaloid of the morphine pathway in mammals. This compound is subject to three methylation reactions involving SS-adenosyl-L-methionine as a methyl group donor to yield (S)-reticuline. Since the exact sequence of methylation reactions is still not known, they are shown as a single general uncharacterized reaction in this pathway. This pathway has been characterized using heavy-isotope labelling and radiotracer experiments, and no enzymes have been characterized so far.
References, PMID: 15937106, 15383669

Steps in order:

Reaction 1: L-tyrosine + 0.5 oxygen → L-dopa
Equation: 0.5 O2 + tyr => L-dopa
Location: cytosol
Enzyme or catalyst: tyrosinase [membrane]
Leads to: step 2, step 4

Reaction 2: L-dopa + 2-oxoglutarate → 3,4-dihydroxyphenylpyruvate + L-glutamate
Equation: 2-oxoglutarate + L-dopa => glt + 3,4-dihydroxyphenylpyruvate
Location: cytosol
EC 2.6.1.49
Leads to: step 3

Reaction 3: 3,4-dihydroxyphenylpyruvate + H+ → 3,4-dihydroxyphenylacetaldehyde + CO2
Equation: H+ + 3,4-dihydroxyphenylpyruvate => 3,4-dihydroxyphenylacetaldehyde + CO2
Location: cytosol
Leads to: step 6

Reaction 4: L-tyrosine + H+ → CO2 + tyramine
Equation: H+ + tyr => CO2 + tyramine
Location: cytosol
EC 4.1.1.25
Leads to: step 5

Reaction 5: tyramine → dopamine
Equation: tyramine => dopamine
Location: cytosol
Leads to: step 6

Reaction 6: dopamine + 3,4-dihydroxyphenylacetaldehyde → S-norlaudanosoline + H2O
Equation: 3,4-dihydroxyphenylacetaldehyde + dopamine => H2O + S-norlaudanosoline
Location: cytosol
Leads to: step 7

Reaction 7: S-norlaudanosoline + 3 S-adenosyl-L-methionine → (S)-reticuline + 3 S-adenosyl-L-homocysteine + 3 H+
Equation: 3 S-adenosyl-L-methionine + S-norlaudanosoline => 3 S-adenosyl-L-homocysteine + (S)-reticuline + 3 H+
Location: cytosol

Genes (1): TYR